diofenolan
Homo sapiens, Comparative Toxicogenomics Database, MeSH C471807

Diofenolan results in increased expression of mRNA:
- NRF1, TFF1 (PMID 33352482)
